SBNO1: pathway-derived functional interactions
Reactome functional interaction network. Organism: Homo sapiens.

- SBNO1 is acted on by [expression control] CEBPB, E2F6, USF1.